MNXR120305: 3-(3,4-dihydroxyphenyl)propanoyl-CoA:NAD+,ferredoxin oxidoreductase

Reaction: 2 NADH (MNXM10) + (E)-caffeoyl-CoA (MNXM1369521) + 2 an oxidized ferredoxin [iron-sulfur] cluster (MNXM178) = hydrocaffeoyl-CoA (MNXM146400) + 2 a reduced ferredoxin [iron-sulfur] cluster (MNXM169) + 2 NAD(+) (MNXM8)
Mass and charge balanced.
Compounds:
- NADH (MNXM10; chebi:57945), C21H27N7O14P2, charge -2, SMILES NC(=O)C1=CN([C@@H]2O[C@H](COP(=O)([O-])OP(=O)([O-])OC[C@H]3O[C@@H](N4C=NC5=C4N=CN=C5N)[C@H](O)[C@@H]3O)[C@@H](O)[C@H]2O)C=CC1
- (E)-caffeoyl-CoA (MNXM1369521; chebi:87136), C30H38N7O19P3S, charge -4, SMILES CC(C)(COP(=O)([O-])OP(=O)([O-])OC[C@H]1O[C@@H](N2C=NC3=C2N=CN=C3N)[C@H](O)[C@@H]1OP(=O)([O-])[O-])[C@@H](O)C(=O)NCCC(=O)NCCSC(=O)/C=C/C1=CC=C(O)C(O)=C1
- an oxidized ferredoxin [iron-sulfur] cluster (MNXM178; metacycM:Oxidized-ferredoxins), Fe2S2*8, charge 2, SMILES [*][*][Fe+3]1([*][*])[S-2][Fe+3]([*][*])([*][*])[S-2]1
- hydrocaffeoyl-CoA (MNXM146400; chebi:87137), C30H40N7O19P3S, charge -4, SMILES CC(C)(COP(=O)([O-])OP(=O)([O-])OC[C@H]1O[C@@H](N2C=NC3=C2N=CN=C3N)[C@H](O)[C@@H]1OP(=O)([O-])[O-])[C@@H](O)C(=O)NCCC(=O)NCCSC(=O)CCC1=CC=C(O)C(O)=C1
- a reduced ferredoxin [iron-sulfur] cluster (MNXM169; metacycM:Reduced-ferredoxins), Fe2S2*8, charge 1, SMILES [*][*][Fe+2]1([*][*])[S-2][Fe+3]([*][*])([*][*])[S-2]1
- NAD(+) (MNXM8; chebi:57540), C21H26N7O14P2, charge -1, SMILES NC(=O)C1=CC=C[N+]([C@@H]2O[C@H](COP(=O)([O-])OP(=O)([O-])OC[C@H]3O[C@@H](N4C=NC5=C4N=CN=C5N)[C@H](O)[C@@H]3O)[C@@H](O)[C@H]2O)=C1
EC numbers: 1.3.1.108 (caffeoyl-CoA reductase)

The same reaction in each source database:
- KEGG R11674 (3-(3,4-dihydroxyphenyl)propanoyl-CoA:NAD+,ferredoxin oxidoreductase): Dihydrocaffeoyl-CoA + 2 NAD+ + 2 Reduced ferredoxin <=> Caffeoyl-CoA + 2 NADH + 2 Oxidized ferredoxin
- MetaCyc RXN-16702: hydrocaffeoyl-CoA + 2 NAD+ + 2 a reduced ferredoxin [iron-sulfur] cluster <= (E)-caffeoyl-CoA + 2 NADH + 2 an oxidized ferredoxin [iron-sulfur] cluster
